Relations of Homo sapiens PIGH in HumanCyc, through Pathway Commons
The pairs below are inferred automatically from reactions and complexes. Any citations are for those, not for the pair itself.

PIGH catalyses a step that follows the step catalysed by CDIPT [PMID 2425833, 7680492, 8110188, 8193350, 8407896, 8806613 and 11 more]; MTMR14 [PMID 8900170, 9463366, 10944123, 16162815, 17008356, 19590496 and 2 more]; MTMR3 [PMID 8900170, 9463366, 10944123, 11676921, 16162815, 19590496 and 2 more]; PTEN [PMID 9593664]; SACM1L [PMID 8900170, 9463366, 10944123, 14527956, 16162815]; SLC35A3; SLC35B4; SLC35D2 [PMID 7680492, 8193350, 8407896, 8806613, 9325057, 9463366 and 7 more]; UAP1 [PMID 7680492, 8025165, 8193350, 8407896, 8806613, 8900170 and 11 more].
PIGH catalyses a step that precedes the step catalysed by NME1 [PMID 7680492, 8193350, 8407896, 8806613, 9325057, 9463366 and 6 more]; NME2 [PMID 7680492, 8193350, 8407896, 8806613, 9325057, 9463366 and 6 more]; NME2P1; NME3 [PMID 7680492, 8193350, 8407896, 8806613, 9325057, 9463366 and 5 more]; NME4 [PMID 9098850]; NME5; NME6 [PMID 7680492, 8193350, 8407896, 8806613, 9325057, 9463366 and 5 more]; NME7; PIGL [PMID 7680492, 8193350, 8407896, 8806613, 8900170, 9325057 and 11 more]; RRM1 [PMID 7680492, 8193350, 8407896, 8806613, 9325057, 9463366 and 7 more]; RRM2 [PMID 7680492, 8193350, 8407896, 8806613, 9325057, 9463366 and 7 more]; RRM2B.
PIGH controls consumption of UDP-N-acetyl-alpha-D-glucosamine(2-) [PMID 7680492, 8193350, 8407896, 8806613, 8900170, 9325057 and 8 more]; a 1-phosphatidyl-1D-myo-inositol.
PIGH controls production of 6-(N-acetyl-alpha-D-glucosaminyl)-1-phosphatidyl-1D-myo-inositol; UDP(3-) [PMID 7680492, 8193350, 8407896, 8806613, 8900170, 9325057 and 8 more].
PIGH is in a complex with PIGA [PMID 9463366, 10944123, 14681455, 16162815, 32156170]; PIGC [PMID 9463366, 10944123, 14681455, 16162815, 32156170]; PIGP [PMID 10944123, 14681455, 16162815, 32156170]; PIGQ [PMID 9463366, 10944123, 14681455, 16162815, 32156170]; PIGY [PMID 10944123, 14681455, 16162815, 32156170].